An enzyme

Reaction:
- (1) 2-methylpropan-1-amine + FADH2 + O2 = N-(2-methylpropyl)hydroxylamine + FAD + H2O
- (2) 2-methylpropan-1-amine + FMNH2 + O2 = N-(2-methylpropyl)hydroxylamine + FMN + H2O

Reactions in KEGG:
- 2-Methylpropanamine + FADH2 + Oxygen <=> N-(2-Methylpropanyl)hydroxylamine + FAD + H2O (R11403)
- 2-Methylpropanamine + Reduced FMN + Oxygen <=> N-(2-Methylpropanyl)hydroxylamine + FMN + H2O (R11404)

Substrates:
- 2-methylpropan-1-amine; FADH2; O2; FMNH2

Products:
- N-(2-methylpropyl)hydroxylamine; FAD; H2O; FMN

This enzyme is isobutylamine N-monooxygenase.
EC 1.14.14.30
Class: Oxidoreductases > Acting on paired donors, with incorporation or reduction of molecular oxygen > With reduced flavin or flavoprotein as one donor, and incorporation of one atom of oxygen into the other donor
Systematic name: 2-methylpropan-1-amine,FADH2:O2 N-oxidoreductase
Also called: vlmH (gene name)

Comment:
- The enzyme, characterized from the bacterium Streptomyces viridifaciens, is part of a two component system that also includes a flavin reductase, which provides reduced flavin mononucleotide for this enzyme. The enzyme, which is involved in the biosynthesis of the azoxy antibiotic valanimycin, has a similar activity with either FMNH2 or FADH2. It exhibits broad specificity, and also accepts propan-1-amine, butan-1-amine, butan-2-amine and benzylamine.

Orthologs:
- isobutylamine N-monooxygenase (vlmH, K21281)

History:
- EC 1.14.14.30 created 2016, modified 2017

References:
- Parry RJ and Li W. Purification and characterization of isobutylamine N-hydroxylase from the valanimycin producer Streptomyces viridifaciens MG456-hF10. Arch Biochem Biophys 339:47-54 (1997) PMID:9056232
- Parry RJ et al. Cloning, analysis, and overexpression of the gene encoding isobutylamine N-hydroxylase from the valanimycin producer, Streptomyces viridifaciens. J Bacteriol 179:409-16 (1997) PMID:8990292
- Parry RJ and Li W. An NADPH:FAD oxidoreductase from the valanimycin producer, Streptomyces viridifaciens. Cloning, analysis, and overexpression. J Biol Chem 272:23303-11 (1997) PMID:9287340
